Caption: Schematic of principal signaling pathways involved in plasmalemmal TRPM8 regulation. Each numbered box depicts molecular interconnection related to the specific signaling pathway. Box 1, PIP2 depletion pathway. PIP2 is a key lipid co-factors in TRPM8 activation, which depletion as a result of Gq-coupled receptor-mediated stimulation (PDGF receptor depicted) of PLC reduces TRPM8 functionality. Box 2, iPLA2/LPL pathway. The products of iPLA2 catalytic activity, LPLs, act as TRPM8 activators; stimulation of iPLA2 and consequently enhancement of LPL production can be achieved by endoplasmic reticulum (ER) Ca2+ store depletion. Box 3, the cAMP/PKA pathway. Decrease of the basal level of cAMP/PKA-dependent phosphorylation of TRPM8 via recruitment of the α2-adrenoreceptor (α2AR)-coupled Gi/AC/cAMP/PKA pathway inhibits channel function; the level of cAMP/PKA-dependent phosphorylation, and consequently, TRPM8 activation can be restored via the Gs/AC/cAMP/PKA pathway coupled to β-adrenoreceptor (βAR). Box 4, PLC/PKC pathway. The PSA can activate TRPM8 via the bradykinin receptor (B2R) signaling pathway involving protein kinase C (PKC) Ca2+-dependent activation of PKC may also indirectly contribute to the Ca2+-mediated TRPM8 channel desensitization. Box 5, M3 muscarinic receptor-stimulated cPLA2/AA pathway identified in this study. AA derived as a result of nonclassical M3 muscarinic receptor-mediated stimulation of cPLA2 (marked by ?) acts as a TRPM8 channel inhibitor. DAG, diacylglycerol; ISO, isoproterenol; PDGFR, PDGF receptor. Green circles with + and green arrows indicate stimulatory action, red circles with − and red arrows indicate inhibitory action; and a downward red arrow near PIP2 indicates decreasing of its content.
Paper: Complex Regulation of the TRPM8 Cold Receptor Channel. Alexis Bavencoffe, et al. J Biol Chem. 2011 Mar 18;286(11):9849-9855. PMC3059061, F4
Pathway figure: Principal signaling pathways involved in plasmalemmal TRPM8 regulation
